Cell cycle control protein 50A (gene TMEM30A, UniProt Q9NV96, HMDBP13374); also called P4-ATPase flippase complex beta subunit TMEM30A, Transmembrane protein 30A

Organism: Homo sapiens
Specific function: Accessory component of a P4-ATPase flippase complex which catalyzes the hydrolysis of ATP coupled to the transport of aminophospholipids from the outer to the inner leaflet of various membranes and ensures the maintenance of asymmetric distribution of phospholipids. Phospholipid translocation seems also to be implicated in vesicle formation and in uptake of lipid signaling molecules. The beta subunit may assist in binding of the phospholipid substrate. Required for the proper folding, assembly and ER to Golgi exit of the ATP8A2:TMEM30A flippase complex. ATP8A2:TMEM30A may be involved in regulation of neurite outgrowth, and, reconstituted to liposomes, predomiminantly transports phosphatidylserine (PS) and to a lesser extent phosphatidylethanolamine (PE). The ATP8A1:TMEM30A flippase complex seems to play a role in regulation of cell migration probably involving flippase-mediated translocation of phosphatidylethanolamine (PE) at the plasma membrane. Required for the formation of the ATP8A2, ATP8B1 and ATP8B2 P-type ATPAse intermediate phosphoenzymes. Involved in uptake of platelet-activating factor (PAF), synthetic drug alkylphospholipid edelfosine, and, probably in association with ATP8B1, of perifosine. Also mediates the export of alpha subunits ATP8A1, ATP8B1, ATP8B2, ATP8B4, ATP10A, ATP10B, ATP10D, ATP11A, ATP11B and ATP11C from the ER to other membrane localizations.
Domains: CDC50 (PF03381)

Associated metabolites:
Edelfosine; Perifosine

Gene Ontology:
Biological process: positive regulation of neuron projection development; neutrophil degranulation; positive regulation of protein exit from endoplasmic reticulum; aminophospholipid transport; drug transmembrane transport; phospholipid translocation; positive regulation of phospholipid translocation; protein localization to endosome
Cellular component: endoplasmic reticulum; plasma membrane; phospholipid-translocating ATPase complex; azurophil granule membrane; specific granule membrane; membrane; Golgi apparatus; transport vesicle membrane; integral to membrane; apical plasma membrane
Molecular function: aminophospholipid flippase activity

References:
PMID 14574404, PMID 19159218, PMID 19349973, PMID 14702039, PMID 15489334, PMID 19413330, PMID 17974005, PMID 15375526, PMID 20510206, PMID 20947505, PMID 20961850, PMID 21914794, PMID 21289302, PMID 25947375, PMID 29799007, PMID 32493773